tezampanel
Rattus norvegicus, Comparative Toxicogenomics Database, MeSH C082309

Effects on cell and tissue processes:
- tezampanel inhibits the reaction [Norepinephrine results in increased excitatory postsynaptic potential], in Prefrontal Cortex, Pyramidal Cells (PMID 10078993)
- tezampanel results in decreased excitatory postsynaptic potential, in Prefrontal Cortex, Pyramidal Cells (PMID 10078993)
